# dienelactone hydrolase
KEGG reaction R09220

Equation
3-Chloro-2-methyldienelactone + H2O <=> 3-Chloro-2-methylmaleylacetate

Compounds
  H2O (C00001, H2O)
  3-Chloro-2-methyldienelactone (C18309, C7H5ClO4)
  3-Chloro-2-methylmaleylacetate (C18310, C7H7ClO5)

Substrate-product pairs
  3-Chloro-2-methyldienelactone / 3-Chloro-2-methylmaleylacetate (RC02467)

Pathways
  Toluene degradation (map00623)
  Microbial metabolism in diverse environments (map01120)

Enzymes
  carboxymethylenebutenolidase (EC 3.1.1.45)

Orthologs
  carboxymethylenebutenolidase (clcD, K01061): human CMBL; budding yeast YDL086W; Arabidopsis AT2G32520; E. coli ysgA
